PNN: innate immunity interactions
Curated in InnateDB. Organism: Homo sapiens.

PNN interacts with NFKBIL1 (physical association). affinity chromatography technology, epithelial cell, embryonic kidney cell line, PMID 17353931
PNN interacts with NFKBIL1 (physical association). anti tag coimmunoprecipitation, embryonic kidney cell line, PMID 17353931; affinity chromatography technology, PMID 17353931
PNN physically interacts with CTBP1 (physical interaction). gst pull down, epithelial cell, cervical cancer cell line, PMID 15542832; anti tag coimmunoprecipitation, epithelial cell, cervical cancer cell line, PMID 15542832; coimmunoprecipitation, epithelial cell, cervical cancer cell line, PMID 15542832; pull down, PMID 15542832